Source: MetaCyc pathway diagram

Processes:
1. A(H2) + creatinine + H2O => methylguanidine + A + acetate
2. methylguanidine + H2O => urea + methylamine
   catalysed by: methylguanidine amidinohydrolase

The pathway described above is: creatinine degradation III

Identifier: PWY-4741
